Type: protein
Organism: Homo sapiens

Targets:
1. [this protein] up-regulates the activity of UBE2D2 by binding. PMID 19687296
2. [this protein] up-regulates the activity of ABCD3 by ubiquitination. PMID 27597759
3. [this protein] destabilizes PEX5 by ubiquitination. PMID 19687296

Regulator: PEX2
Identifier: P28328
Protein name: Peroxisome biogenesis factor 2